# AglR - Rhodobacterales

Organism: Rhodobacterales
Source: RegPrecise 3
Regulator type: Transcription factor
Regulation mode: repressor
Genomes: Silicibacter TM1040 (7 genes); Jannaschia sp. CCS1 (8 genes); Loktanella vestfoldensis SKA53 (8 genes); Oceanicola granulosus HTCC2516 (7 genes); Rhodobacterales bacterium HTCC2654 (8 genes)
Most common sites: CCTCCAAAGCGCTTTAAAAA, CAATCAAAGCGCTTTGAATC, GATTCAAAGCGCTTTGATTG, TTTTTAAAGCGCTTTGGAGG, ACCCCAAAGCGCTTTGAAAA, TTTTCAAAGCGCTTTGGGGT

Regulated gene orthologs, most conserved first:
- aglE (Alpha-glucoside ABC transporter periplasmic sugar-binding protein): 5 of 5 genomes (TM1040_3307, Jann_1946, SKA53_03279, OG2516_02419, RB2654_03739)
- aglF (Alpha-glucoside ABC transporter permease protein): 5 of 5 genomes (TM1040_3306, Jann_1947, SKA53_03284, OG2516_02424, RB2654_03734)
- aglG (Alpha-glucoside ABC transporter permease protein): 5 of 5 genomes (TM1040_3305, Jann_1948, SKA53_03289, OG2516_02429, RB2654_03729)
- aglA (Alpha-glucosidase AglA): 5 of 5 genomes (TM1040_3304, Jann_1949, SKA53_03294, OG2516_02434, RB2654_03724)
- aglK (Alpha-glucoside ABC transporter ATP-binding protein): 5 of 5 genomes (TM1040_3303, Jann_1950, SKA53_03299, OG2516_02439, RB2654_03719)
- aglR (Transcriptional regulator of alpha-glucoside utilization, LacI family): 5 of 5 genomes (TM1040_3308, Jann_1945, SKA53_03274, OG2516_02414, RB2654_03744)
- RSP_2874 (Beta-glucosidase (EC 3.2.1.21)): 4 of 5 genomes (TM1040_3309, Jann_1944, SKA53_03269, RB2654_03749)
- glk (Glucokinase (EC 2.7.1.2)): 4 of 5 genomes (Jann_1943, SKA53_03264, OG2516_02409, RB2654_03754)

Biological process: Alpha-glucosides utilization
Effector: Alpha-glucoside; Maltose; Sucrose; Trehalose
Regulator family: LacI
